A KEGG BRITE hierarchy (part 2 of 2)

## Chemicals
------ L-Lactic acid
D02254 Calcium lactate hydrate
------ Sodium L-lactate solution
------ Sodium L-lactate ringer's solution
D00046 Anhydrous lactose
D03226 Lactose hydrate
D00023 Urea
D01908 Nilvadipine
D01908 Nilvadipine tablets
D00998 Neostigmine methylsulfate
D00998 Neostigmine methylsulfate injection
D01036 Noscapine
D02172 Noscapine hydrochloride hydrate
D00076 Noradrenaline
D00076 Noradrenaline injection
D00182 Norethisterone
D00954 Norgestrel
D04463 Norgestrel and ethinylestradiol tablets
D00816 Nortriptyline hydrochloride
D00816 Nortriptyline hydrochloride tablets
D00210 Norfloxacin
D00927 Bacampicillin hydrochloride
D00025 White soft sugar
D00025 Sucrose
D00241 Baclofen
D00241 Baclofen tablets
D00128 Bacitracin
D05316 Adsorbed tetanus toxoid
D05382 Pazufloxacin mesilate
D05382 Pazufloxacin mesilate injection
D00101 Vasopressin injection
D01048 Panipenem
D02509 Panipenem and betamipron for injection
D02218 Papaverine hydrochloride
D02218 Papaverine hydrochloride injection
D05317 Freeze-dried habu antivenom, equine
D01673 Bamethan sulfate
D03368 Calcium para-aminosalicylate hydrate
D03368 Calcium para-aminosalicylate granules
D01647 Ethyl parahydroxybenzoate
D01420 Butyl parahydroxybenzoate
D01422 Propyl parahydroxybenzoate
D01400 Methyl parahydroxybenzoate
D00398 Valaciclovir hydrochloride
D00398 Valaciclovir hydrochloride tablets
D03313 Paraffin
D05042 Liquid paraffin
D05043 Light liquid paraffin
D01494 Paraformaldehyde
------ Dental paraformaldehyde paste
D00039 L-Valine
D00400 Valsartan
D00400 Valsartan tablets
D09197 Valsartan and hydrochlorothiazide tablets
D04977 Parnaparin sodium
D01740 Barbital
D00710 Sodium valproate
D00710 Sodium valproate tablets
D00710 Sodium valproate extended-release tablets A
D00710 Sodium valproate extended-release tablets B
D00710 Sodium valproate syrup
D01758 Haloxazolam
D02260 Paroxetine hydrochloride hydrate
D02260 Paroxetine hydrochloride tablets
D00542 Halothane
D00136 Haloperidol
D00136 Haloperidol tablets
D00136 Haloperidol fine granules
D00136 Haloperidol injection
D03322 Pancreatin
D00492 Pancuronium bromide
D00926 Vancomycin hydrochloride
D00926 Vancomycin hydrochloride for injection
D01234 Pantethine
D01082 Calcium pantothenate
D03354 Purified sodium hyaluronate
D03354 Purified sodium hyaluronate injection
D03354 Purified sodium hyaluronate ophthalmic solution
D00945 Pioglitazone hydrochloride
D00945 Pioglitazone hydrochloride tablets
D09848 Pioglitazone hydrochloride and glimepiride tablets
D09744 Pioglitazone hydrochloride and metformin hydrochloride tablets
D00029 Biotin
D06475 Adsorbed hepatitis B vaccine
D00961 Bicalutamide
D00961 Bicalutamide tablets
D01612 Sodium picosulfate hydrate
D00245 Bisacodyl
D00245 Bisacodyl suppositories
D03063 Freeze-dried BCG vaccine (for percutaneous use)
D00032 L-Histidine
D00032 L-Histidine hydrochloride hydrate
D00634 Bisoprolol fumarate
D00634 Bisoprolol fumarate tablets
D10568 Pitavastatin calcium hydrate
D10568 Pitavastatin calcium tablets
D10568 Pitavastatin calcium orally disintegrating tablets
D00069 Vitamin A oil
D06467 Whole human blood
D06458 Human normal immunoglobulin
D01302 Hydralazine hydrochloride
D01302 Hydralazine hydrochloride tablets
D01302 Hydralazine hydrochloride powder
D01302 Hydralazine hydrochloride for injection
D04474 Hydroxyethyl cellulose
D00672 Hydroxyzine hydrochloride
D01096 Hydroxyzine pamoate
D04478 Hydroxypropylcellulose
D04478 Low substituted hydroxypropylcellulose
D02707 Hydroxocobalamin acetate
D00340 Hydrochlorothiazide
D02031 Hydrocotarnine hydrochloride hydrate
D00088 Hydrocortisone
D01442 Hydrocortisone succinate
D00978 Hydrocortisone sodium succinate
D00165 Hydrocortisone acetate
----- Hydrocortisone and diphenhydramine ointment
D01619 Hydrocortisone butyrate
D00977 Hydrocortisone sodium phosphate
D01499 Pivmecillinam hydrochloride
D01499 Pivmecillinam hydrochloride tablets
D04481 Hypromellose
D08930 Hypromellose acetate succinate
D01536 Hypromellose phthtalate
D01531 Pipemidic acid hydrate
D02251 Piperacillin hydrate
D00466 Piperacillin sodium
D00466 Piperacillin sodium for injection
D02145 Piperazine adipate
D01393 Piperazine phosphate hydrate
D01393 Piperazine phosphate tablets
D02246 Biperiden hydrochloride
D01775 Bifonazole
D00884 Pimaricin
D00170 Hymecromone
D00560 Pimozide
D05445 Adsorbed purified pertussis vaccine
D05356 Adsorbed diphtheria-purified pertussis-tetanus combined vaccine
D00144 Pyrazinamide
D01885 Pirarubicin
D00486 Pyrantel pamoate
D00006 Pyridoxal phosphate hydrate
D02179 Pyridoxine hydrochloride
D02179 Pyridoxine hydrochloride injection
D00487 Pyridostigmine bromide
D01554 Pilsicainide hydrochloride hydrate
D01554 Pilsicainide hydrochloride capsules
D01100 Pirenoxine
D05276 Pirenzepine hydrochloride hydrate
D02054 Sodium pyrosulfite
D02200 Pilocarpine hydrochloride
D02200 Pilocarpine hydrochloride tablets
D00127 Piroxicam
D03586 Pyroxylin
D01094 Pyrrolnitrin
D02197 Vincristine sulfate
D00513 Pindolol
D01068 Vinblastine sulfate
D01068 Vinblastine sulfate for injection
D00318 Famotidine
D00318 Famotidine tablets
D00318 Famotidine powder
D00318 Famotidine injection
D00318 Famotidine for injection
D01839 Faropenem sodium hydrate
D01839 Faropenem sodium tablets
D01839 Faropenem sodium for syrup
D00148 Phytonadione
D03235 Filgrastim (genetical recombination)
D03235 Filgrastim (genetical recombination) injection
D06512 Freeze-dried live attenuated rubella vaccine
D00671 Fexofenadine hydrochloride
D00671 Fexofenadine hydrochloride tablets
D00512 Phenytoin
D00512 Phenytoin tablets
D00512 Phenytoin powder
D02103 Phenytoin sodium for injection
D00021 L-Phenylalanine
D00510 Phenylbutazone
D00511 Phenylephrine hydrochloride
D01178 Phenethicillin potassium
D00506 Phenobarbital
D00506 Phenobarbital tablets
D00506 10% Phenobarbital powder
D00565 Fenofibrate
D00565 Fenofibrate tablets
D00033 Phenol
D00033 Liquefied phenol
D00033 Phenol for disinfection
D06534 Phenolated water
D06534 Phenolated water for disinfection
D04802 Phenol and zinc oxide liniment
D04840 Dental phenol with camphor
D01200 Phenolsulfonphthalein
D01200 Phenolsulfonphthalein injection
D01675 Felbinac
D01675 Felbinac tape
D01675 Felbinac cataplasm
D00319 Felodipine
D00319 Felodipine tablets
D01399 Fentanyl citrate
D01344 Fenbufen
D01492 Bucumolol hydrochloride
D00213 Sodium fusidate
D01809 Bucillamine
D01809 Bucillamine tablets
D00248 Busulfan
D01451 Scopolamine butylbromide
D00246 Budesonide
D01093 Butenafine hydrochloride
D01093 Butenafine hydrochloride solution
D01093 Butenafine hydrochloride spray
D01093 Butenafine hydrochloride cream
D04961 Wine
D00009 Glucose
D00009 Purified glucose
D02325 Glucose hydrate
D00009 Glucose injection
D01845 Fudosteine
D01845 Fudosteine tablets
D01491 Butropium bromide
D01887 Bunazosin hydrochloride
D01450 Bupivacaine hydrochloride hydrate
D01504 Bufetolol hydrochloride
D01454 Bupranolol hydrochloride
D00836 Buprenorphine hydrochloride
D02206 Buformin hydrochloride
D02206 Buformin hydrochloride tablets
D02206 Buformin hydrochloride enteric-coated tablets
D00247 Bumetanide
D01618 Fradiomycin sulfate
D01616 Sodium prasterone sulfate hydrate
D00470 Prazepam
D00470 Prazepam tablets
D00609 Prazosin hydrochloride
D01578 Pranoprofen
D00893 Pravastatin sodium
D00893 Pravastatin sodium tablets
D00893 Pravastatin sodium fine granules
D00893 Pravastatin sodium solution
D02011 Flavin adenine dinucleotide sodium
D00718 Flavoxate hydrochloride
D02732 Pranlukast hydrate
D00474 Primidone
D00325 Fluocinonide
D01825 Fluocinolone acetonide
D02024 Fluorescein sodium
D00584 Fluorouracil
D01367 Fluorometholone
D00322 Fluconazole
D00322 Fluconazole capsules
D00322 Fluconazole injection
D01354 Fludiazepam
D01354 Fludiazepam tablets
D00323 Flucytosine
D03321 Fursultiamine hydrochloride
D00586 Flutamide
D01279 Flutoprazepam
D01279 Flutoprazepam tablets
D00986 Fludrocortisone acetate
D01230 Flunitrazepam
D00792 Fluphenazine enanthate
D00824 Fluvoxamine maleate
D00824 Fluvoxamine maleate tablets
D01408 Flurazepam hydrochloride
D05363 Pullulan
D00330 Flurbiprofen
D03229 Bleomycin hydrochloride
D02177 Bleomycin sulfate
D00638 Flecainide acetate
D00638 Flecainide acetate
D00472 Prednisolone
D00472 Prednisolone tablets
D02156 Prednisolone succinate
D01239 Prednisolone sodium succinate for injection
D00980 Prednisolone acetate
D00981 Prednisolone sodium phosphate
D00740 Procaine hydrochloride
D00740 Procaine hydrochloride injection
D00477 Procainamide hydrochloride
D00477 Procainamide hydrochloride tablets
D00477 Procainamide hydrochloride injection
D05366 Procaterol hydrochloride hydrate
D00478 Procarbazine hydrochloride
D01818 Proglumide
D00479 Prochlorperazine maleate
D00479 Prochlorperazine maleate tablets
D00066 Progesterone
D00066 Progesterone injection
D00331 Furosemide
D00331 Furosemide tablets
D00331 Furosemide injection
D02224 Protamine sulfate
D02224 Protamine sulfate injection
D01195 Prothionamide
D01744 Brotizolam
D01744 Brotizolam tablets
D00176 Protirelin
D02007 Protirelin tartrate hydrate
D03344 Silver protein
D03344 Silver protein solution
D00640 Propafenone hydrochloride
D00640 Propafenone hydrochloride tablets
D00481 Propantheline bromide
D01007 Propiverine hydrochloride
D01007 Propiverine hydrochloride tablets
D00562 Propylthiouracil
D00562 Propylthiouracil tablets
D00078 Propylene glycol
D00476 Probucol
D00476 Probucol tablets
D00476 Probucol fine granules
D00483 Propranolol hydrochloride
D00483 Propranolol hydrochloride tablets
D01259 Flopropione
D01259 Flopropione capsules
D00475 Probenecid
D00475 Probenecid tablets
D01245 Bromazepam
D03163 Bromfenac sodium hydrate
D03163 Bromfenac sodium ophthalmic solution
D01778 Bromhexine hydrochloride
D00480 Promethazine hydrochloride
D01473 Flomoxef sodium
D01473 Flomoxef sodium for injection
D00780 Bromocriptine mesilate
D01391 Bromovalerylurea
D00035 L-Proline
D01868 Bekanamycin sulfate
D00689 Beclometasone dipropionate
D01366 Bezafibrate
D01366 Bezafibrate sustained release tablets
D00598 Betaxolol hydrochloride
D01000 Bethanechol chloride
D01592 Betahistine mesilate
D01592 Betahistine mesilate tablets
D01331 Betamipron
D00244 Betamethasone
D00244 Betamethasone tablets
D01357 Betamethasone valerate
D04773 Betamethasone valerate and gentamicin sulfate ointment
D04773 Betamethasone valerate and gentamicin sulfate cream
D01637 Betamethasone dipropionate
D00972 Betamethasone sodium phosphate
D01383 Pethidine hydrochloride
D01383 Pethidine hydrochloride for injection
D02045 Benidipine hydrochloride
D02045 Benidipine hydrochloride tablets
D04427 Heparin calcium
D02112 Heparin sodium
D02112 Heparin sodium injection
D02112 Heparin sodium solution for dialysis
D02112 Heparin sodium lock solution
D02063 Peplomycin sulfate
D02063 Peplomycin sulfate for injection
D01654 Bepotastine besilate
D01654 Bepotastine besylate tablets
D01088 Pemirolast potassium
D01088 Pemirolast potassium tablets
D01088 Pemirolast potassium for syrup
D01088 Pemirolast potassium ophthalmic solution
D00619 Verapamil hydrochloride
D00619 Verapamil hydrochloride tablets
D00619 Verapamil hydrochloride injection
D01551 Beraprost sodium
D01551 Beraprost sodium
D00503 Perphenazine
D00503 Perphenazine tablets
D02037 Perphenazine maleate
D02037 Perphenazine maleate tablets
D01250 Berberine chloride hydrate
D00857 Benzalkonium chloride
D00857 Benzalkonium chloride solution
D00857 Benzalkonium chloride concentrated solution 50
D00077 Benzyl alcohol
D01053 Benzylpenicillin potassium
D01053 Benzylpenicillin potassium for injection
D02157 Benzylpenicillin benzathine hydrate
D01056 Benzbromarone
D01140 Benzethonium chloride
D01140 Benzethonium chloride solution
D01653 Benserazide hydrochloride
D00498 Pentazocine
D01260 Pentoxyverine citrate
D03084 Bentonite
D02253 Pentobarbital calcium
D02253 Pentobarbital calcium tablets
D00602 Penbutolol sulfate
D01089 Boric acid
D03243 Sodium borate
D00265 Chloral hydrate
D01665 Voglibose
D01665 Voglibose tablets
D01665 Voglibose orally disintegrating tablets
D02187 Fosfomycin calcium hydrate
D02187 Fosfomycin calcium for syrup
D02188 Fosfomycin sodium
D02188 Fosfomycin sodium for injection
D05368 Freeze-dried botulism antitoxin, equine
D02295 Povidone
D00863 Povidone-Iodine
D01004 Homatropine hydrobromide
D01460 Homochlorcyclizine hydrochloride
D01611 Polaprezinc
D01611 Polaprezinc granules
D00578 Voriconazole
D00578 Voriconazole tablets
D00578 Voriconazole for injection
D03270 Calcium polystyrene sulfonate
D03263 Sodium polystyrene sulfonate
D01067 Polysorbate 80
D01211 Calcium folinate
D01066 Polymixin B sulfate
D00017 Formalin
D06525 Formalin water
D05277 Formoterol fumarate hydrate
D00208 Mitomycin C
D00208 Mitomycin C for injection
D06419 Macrogol 400
D06420 Macrogol 1500
D06421 Macrogol 4000
D06422 Macrogol 6000
D06423 Macrogol 20000
D06418 Macrogol ointment
D04866 Freeze-dried live attenuated measles vaccine
D01553 Manidipine hydrochloride
D01553 Manidipine hydrochloride tablets
D00818 Maprotiline hydrochloride
D05372 Freeze-dried mamushi antivenom, equine
D05373 Maltose hydrate
D00062 D-Mannitol
D00062 D-Mannitol injection
D00625 Miglitol
D00625 Miglitol tablets
D01706 Migrenin
D01821 Micronomicin sulfate
D00416 Miconazole
D00882 Miconazole nitrate
D01392 Mizoribine
D01392 Mizoribine tablets
D01854 Mitiglinide calcium hydrate
D01854 Mitiglinide calcium tablets
D01339 Midecamycin
D01636 Midecamycin acetate
D00850 Minocycline hydrochloride
D00850 Minocycline hydrochloride tablets
D00850 Minocycline hydrochloride glanules
D00850 Minocycline hydrochloride for injection
------ Alum solution
D02195 Mupirocin calcium hydrate
D02195 Mupirocin calcium ointment
D00639 Mexiletine hydrochloride
D01324 Mequitazine
D01324 Mequitazine tablets
D01796 Meglumine
D02243 Meclofenoxate hydrochloride
D03246 Mecobalamin
D03246 Mecobalamin tablets
D00575 Mestranol
D01292 Medazepam
D02242 Methamphetamine hydrochloride
D00019 L-Methionine
D01605 Meticrane
D00410 Metyrapone
D02109 dl-Methylephedrine hydrochloride
D02109 10% dl-Methylephedrine hydrochloride powder
D00680 Methylergometrine maleate
D00680 Methylergometrine maleate tablets
D02587 Metildigoxin
D04996 Methylcellulose
D00408 Methyltestosterone
D00408 Methyltestosterone tablets
D00405 Methyldopa hydrate
D00405 Methyldopa tablets
D00407 Methylprednisolone
D05000 Methylprednisolone succinate
D01315 Methylbenactyzium bromide
D01301 Metenolone enanthate
D01301 Metenolone enanthate injection
D01375 Metenolone acetate
D00139 Methoxsalen
D00726 Metoclopramide
D00726 Metoclopramide tablets
D00142 Methotrexate
D00142 Methotrexate tablets
D00142 Methotrexate capsules
D00142 Methotrexate for injection
D00601 Metoprolol tartrate
D00601 Metoprolol tartrate tablets
D00944 Metformin hydrochloride
D00944 Metformin hydrochloride tablets
D00951 Medroxyprogesterone acetate
D00409 Metronidazole
D00409 Metronidazole tablets
D00100 Menatetrenone
D01602 Mepitiostane
D00738 Mepivacaine hydrochloride
D00738 Mepivacaine hydrochloride injection
D00151 Mefenamic acid
D01877 Mefruside
D01877 Mefruside tablets
D00831 Mefloquine hydrochloride
D00720 Mepenzolate bromide
D00161 Mercaptopurine hydrate
D00369 Melphalan
D02222 Meropenem hydrate
D02222 Meropenem for injection
D04849 dl-Menthol
D00064 l-Menthol
D01994 Mosapride citrate hydrate
D01994 Mosapride citrate tablets
D01994 Mosapride citrate powder
D01867 Aluminum monostearate
D01947 Glyceryl monostearate
D02271 Morphine hydrochloride hydrate
D02271 Morphine hydrochloride tablets
D02271 Morphine hydrochloride injection
D03876 Morphine and atropine injection
D00842 Morphine sulfate hydrate
D00529 Montelukast sodium
D00529 Montelukast sodium tablets
D00529 Montelukast sodium chewable tablets
D00529 Montelukast sodium granules
D04726 Medicinal soap
D03251 Medicinal carbon
D01065 Ubidecarenone
D01016 Potassium iodide
D04874 Sodium iodide
D05328 Sodium iodide (123I) capsules
D02259 Sodium iodide (131I) capsules
D02259 Sodium iodide (131I) solution
D06479 Iodinated (131I) human serum albumin injection
D04570 Sodium iodohippurate (131I) injection
D00070 Folic acid
D00070 Folic acid tablets
D00070 Folic acid injection
D00108 Iodine
D04723 Iodine tincture
D04470 Dilute iodine tincture
D04880 Dental iodine glycerin
D04412 Compound iodine glycerin
------ Iodine, salicylic acid and phenol spirit
D01910 Iodoform
D01045 Sodium lauryl sulfate
D06451 Lauromacrogol
D00352 Lactulose
D02198 Latamoxef sodium
D00673 Ranitidine hydrochloride
D01092 Lanoconazole
D01092 Lanoconazole cutaneous solution
D01092 Lanoconazole ointment
D01092 Lanoconazole cream
D01131 Lafutidine
D01131 Lafutidine tablets
D00600 Labetalol hydrochloride
D00600 Labetalol hydrochloride tablets
D00724 Rabeprazole sodium
D00355 Lansoprazole
D00355 Lansoprazole delayed-release orally disintegration tablets
D00355 Lansoprazole delayed-release capsules
D01011 Liothyronine sodium
D01011 Liothyronine sodium tablets
D00362 Lisinopril hydrate
D00362 Lisinopril tablets
D02279 L-Lysine hydrochloride
D02278 L-Lysine acetate
D00426 Risperidone
D00426 Risperidone tablets
D00426 Risperidone fine granules
D00426 Risperidone solution
D03234 Sodium risedronate hydrate
D03234 Sodium risedronate tablets
D03332 Lysozyme hydrochloride
D00358 Lidocaine
D00358 Lidocaine injection
D01263 Ritodrine hydrochloride
D01263 Ritodrine hydrochloride tablets
D01263 Ritodrine hydrochloride injection
D00423 Ribavirin
D00423 Ribavirin capsules
D00211 Rifampicin
D00211 Rifampicin capsules
D02209 Ribostamycin sulfate
D00050 Riboflavin
D00050 Riboflavin powder
D01913 Riboflavin butyrate
D01622 Riboflavin sodium phosphate
D01622 Riboflavin sodium phosphate injection
D02860 Limaprost alfadex
D01081 Zinc sulfate hydrate
D01081 Zinc sulfate ophthalmic solution
------ Dried aluminum potassium sulfate
D01724 Aluminum potassium sulfate hydrate
D01726 Potassium sulfate
D01725 Ferrous sulfate hydrate
D02052 Barium sulfate
D01108 Magnesium sulfate hydrate
D01108 Magnesium sulfate mixture
D01108 Magnesium sulfate injection
D00989 Leuprorelin acetate
D01564 Rilmazafone hydrochloride hydrate
D01564 Rilmazafone hydrochloride tablets
D05329 Ringer's solution
D02346 Lincomycin hydrochloride hydrate
D02346 Lincomycin hydrochloride injection
D06437 Anhydrous dibasic calcium phosphate
D00937 Dibasic calcium phosphate hydrate
D06389 Dibasic sodium phosphate hydrate
D06391 Monobasic calcium phosphate hydrate
D00197 Reserpine
D00197 Reserpine tablets
D00197 0.1% Reserpine powder
D00197 Reserpine injection
D01621 Retinol acetate
D00164 Retinol palmitate
D01696 Lenampicillin hydrochloride
D03247 Lenograstim (genetical recombination)
D01121 Rebamipide
D01121 Rebamipide tablets
D02238 Levallorphan tartrate
D02238 Levallorphan tartrate injection
D01010 Levothyroxine sodium hydrate
D01010 Levothyroxine sodium tablets
D00059 Levodopa
D00588 Levofloxacin hydrate
D00588 Levofloxacin tablets
D00588 Levofloxacin fine granules
D00588 Levofloxacin injection
D00588 Levofloxacin ophthalmic solution
D11555 Calcium levofolinate hydrate
D02248 Levomepromazine maleate
D00030 L-Leucine
D01467 Roxatidine acetate hydrochloride
D01467 Roxatidine acetate hydrochloride extended-release tablets
D01467 Roxatidine acetate hydrochloride extended-release capsules
D01467 Roxatidine acetate hydrochloride for injection
D01710 Roxithromycin
D01710 Roxithromycin tablets
D01709 Loxoprofen sodium hydrate
D01709 Loxoprofen sodium tablets
D00357 Losartan potassium
D00357 Losartan potassium tablets
D07895 Losartan potassium and hydrochlorothiazide tablets
D01915 Rosuvastatin calcium
D01915 Rosuvastatin calcium tablets
D01293 Ethyl loflazepate
D01293 Ethyl loflazepate tablets
D01808 Lobenzarit sodium
D00365 Lorazepam
D05330 Weil's disease and Akiyami combined vaccine
D05331 Yellow petrolatum
D05304 White petrolatum
D05332 Hydrophilic petrolatum
D01280 Warfarin potassium
D01280 Warfarin potassium tablets

## Crude drugs
D04417 Mallotus bark
D06679 Gamibir
D06679 Powdered gamibir
D03444 Powdered opium
D03444 Diluted opium powder
D06499 Opium tincture
D03869 Opium ipecac powder
D06680 Sweet hydrangea leaf
D06680 Powdered sweet hydrangea leaf
D02779 Acacia
D02779 Powdered acacia
D06681 Aloe
D06681 Powdered aloe
D03091 Benzoin
D04329 Foeniculated ammonia spirit
D06694 Clematis root
D06682 Artemisia capillaris flower
D06808 Epimedium herb
D06683 Fennel
D06683 Powdered fennel
D04154 Fennel oil
D06695 Termeric
D06695 Powdered turmeric
D06696 Lindera root
D06684 Bearberry leaf
D06809 Uva ursi fluidextract
D06920 Unseiin extract
D06685 Rose fruit
D06685 Powdered rose fruit
D06686 Corydalis tuber
D06686 Powdered corydalis tuber
D06687 Astragalus root
D06688 Scutellaria root
D06688 Powdered scutellaria root
D06810 Polygonatum rhizome
D06689 Phellodendron bark
D06689 Powdered phellodendron bark
------ Compound phellodendron powder for cataplasm
------ Phellodendron, albumin tannate and bismuth subnitrate powder
D06893 Cherry bark
D00092 Coptis rhizome
D00092 Powdered coptis rhizome
D06924 Orengedokuto extract
D06926 Otsujito extract
D03311 Olive oil
D05186 Orange oil
D06690 Polygala root
D06690 Powdered polygala root
D06894 Artemisia leaf
D03577 Cocoa butter
D06691 Prunella spike
D06697 Polygonum root
D06692 Zedoary
D09125 Pogostemon herb
D06693 Pueraria root
D06698 Kakkonto extract
D06928 Kakkontokasenkyushin'i extract
D06895 Aluminum silicate hydrate with silicon dioxide
D06699 Japanese valerian
D06699 Powdered Japanese valerian
D06929 Kamikihito extract
D06700 Kamishoyosan extract
D05190 Carnauba wax
D06701 Trichosanthes root
D06702 Processed ginger
D04365 Glycyrrhiza
D04365 Powdered glycyrrhiza
D06811 Glycyrrhiza extract
D06811 Crude glycyrrhiza extract
D01032 Agar
D01032 Powdered agar
D06703 Platycodon root
D06703 Powdered platycodon root
D06812 Platycodon fluidextract
D06704 Chrysanthemum flower
D06705 Catalpa fruit
D06706 Immature orange
D05247 Beef tallow
D06707 Notopterygium
D06708 Apricot kernel
D04331 Apricot kernel water
D06709 Lycium fruit
D06710 Sophora root
D06710 Powdered sophora root
D04389 Bitter tincture
D06711 Schizonepeta spike
D06949 Keishibukuryogan extract
D06712 Cinnamon bark
D06712 Powdered cinnamon bark
D06713 Cinnamon oil
D06714 Cassia seed
D06715 Pharbitis seed
D06716 Gentian
D06716 Powdered gentian
------ Gentian and sodium bicarbonate powder
D04360 Geranium herb
D04360 Powdered geranium herb
D06899 Koi
D06717 Safflower
D06718 Red ginseng
D06719 Cyperus rhizome
D06719 Powdered cyperus rhizome
D06900 Brown rice
D06720 Magnolia bark
D06720 Powdered magnolia bark
D06721 Oriental bezoar
D06722 Achyranthes root
D06957 Goshajinkigan extract
D00173 Evodia fruit
D06958 Goshuyuto extract
D06723 Burdock fruit
D06901 Sesame
D03314 Sesame oil
D06724 Schisandra fruit
D06960 Goreisan extract
D06725 Calumba
D06725 Powdered calumba
D06726 Condurango
D04383 Condurango fluidextract
D06727 Bupleurum root
D06964 Saikokeishito extract
D06963 Saikokeishikankyoto extract
D06728 Asiasarum root
D06966 Saibokuto extract
D06729 Saireito extract
D01030 Saffron
D06730 Smilax rhizome
D06730 Powdered smilax rhizome
D06904 Crataegus fruit
D06731 Gardenia fruit
D06731 Powdered gardenia fruit
D06732 Cornus fruit
D06733 Zanthoxylum fruit
D06733 Powdered zanthoxylum fruit
D06734 Jujube seed
D06735 Dioscorea rhizome
D06735 Powdered dioscorea rhizome
D06736 Rehmannia root
D06815 Eleutherococcus senticosus rhizome
D06737 Lycium bark
D04705 Lithospermum root
D06738 Tribulus fruit
D04365 Prepared glycyrrhiza
D06739 Peony root
D06739 Powdered peony root
D06979 Shakuyakukanzoto extract
D06740 Cnidium monnieri fruit
D05525 Plantago seed
D06741 Plantago herb
D06981 Juzentaihoto extract
D06814 Sodium bicarbonate and bitter tincture mixture
D06742 Houttuynia herb
D06743 Amomum seed
D06743 Powdered amomum seed
D06744 Ginger
D06744 Powdered ginger
D06985 Shosaikoto extract
D03404 Cardamon
D06987 Shoseiryuto extract
D06745 Cimicifuga rhizome
D06746 Magnolia flower
D10782 Hedysarum root
D06995 Shimbuto extract
D01728 Gypsum
D06820 Exsiccated gypsum
D06747 Senega
D06747 Powdered senega
D04326 Senega syrup
D06748 Cnidium rhizome
D06748 Powdered cnidium rhizome
D06905 Peucedanum root
D06749 Nuphar rhizome
D06750 Toad venom
D06751 Senna leaf
D06751 Powdered senna leaf
D04385 Swertia herb
D04385 Powdered swertia herb
D04391 Swertia and sodium bicarbonate powder
D06752 Atractylodes lancea rhizome
D06752 Powdered atractylodes lancea rhizome
D06753 Mulberry bark
D06754 Sappan wood
D06755 Perilla herb
D06756 Rhubarb
D06756 Powdered rhubarb
------ Compound rhubarb and senna powder
D06757 Daiokanzoto extract
------ Mukoi-daikenchuto extract
D07004 Daisaikoto extract
D04962 Soybean oil
D06758 Jujube
D06759 Alisma rhizome
D06759 Powdered alisma rhizome
D09158 Salvia miltiorrhiza root
D05287 Simple ointment
D06760 Panax Japonicus rhizome
D06760 Powdered panax Japonicus rhizome
D06761 Anemarrhena rhizome
D03570 Clove
D03570 Powdered clove
D06823 Clove oil
D06762 Uncaria hook
D07012 Chotosan extract
D06763 Polyporus sclerotium
D06763 Powdered polyporus sclerotium
D06764 Citrus unshiu peel
D05289 Camellia oil
D12022 Turpentine oil
D06765 Gastrodia tuber
D06766 Asparagus tuber
D07017 Tokakujokito extract
D06767 Benincasa seed
D03374 Capsicum
D03374 Powdered capsicum
D06455 Capsicum tincture
------ Capsicum and salicylic acid spirit
D06768 Japanese angelica root
D06768 Powdered Japanese angelica root
D07021 Tokishakuyakusan extract
D09166 Codonopsis root
D06769 Peach kernel
D06769 Powdered peach kernel
D04388 Bitter orange peel
D06501 Orange peel syrup
D06500 Orange peel tincture
D03590 Corn oil
D06909 Aralia rhizome
D03868 Ipecac
D03868 Powdered ipecac
D06826 Ipecac syrup
D06770 Eucommia bark
D01033 Tragacanth
D01033 Powdered tragacanth
D05301 Lard
------ Rape seed oil
D06771 Picrasma wood
D06771 Powdered picrasma wood
D10521 Cistanche herb
D09244 Nutmeg
D06772 Ginseng
D06772 Powdered ginseng
D06773 Lonicera leaf and stem
D06774 Fritillaria bulb
D06910 Malt
D06775 Ophiopogon tuber
D07030 Bakumondoto extract
D07031 Hachimijiogan extract
D06776 Honey
D05431 Peppermint
D04410 Mentha harb
D06461 Mentha oil
D06777 Glehnia root
D06778 Pinellia tuber
D07032 Hangekobokuto extract
D07033 Hangeshashinto extract
D06462 Castor oil
D03418 Aromatic castor oil
D06911 Lilium bulb
D06779 Angelica dahurica root
D06780 Atractylodes rhizome
D06780 Powdered atractylodes rhizome
D07035 Byakkokaninjinto extract
D06781 Loquat leaf
D06782 Areca
D06783 Poria sclerotium
D06783 Powdered poria sclerotium
D06784 Processed aconite root
D06784 Powdered processed aconite root
D03224 Belladonna root
D03069 Belladonna extract
------ Belladonna total alkaloids
D06813 Dolichos seed
D06785 Sinomenium stem
D07040 Boiogito extract
D06786 Imperata rhizome
D05877 Sodium sulfate hydrate
D01732 Anhydrous sodium sulfate
D06787 Saposhnikovia root
D07041 Bofutsushosan extract
D06912 Quercus bark
D06788 Moutan bark
D06788 Powdered moutan bark
D06789 Hochuekkito extract
D04381 Nux vomica
D06873 Nux vomica extract
D06873 Nux vomica extract powde
D06494 Nux vomica tincture
D06790 Oyster shell
D06790 Powdered oyster shell
D06791 Ephedra herb
D07042 Maoto extract
D06792 Digenea
D06793 Hemp fruit
D04968 Yellow beewax
D04969 White beeswax
D03318 Wood creosote
D06794 Akebia stem
D06795 Saussurea root
D06796 Bitter cardamon
D06913 Leonurus herb
D05326 Coconut oil
D06797 Bear bile
D05327 Eucalyptus oil
D06798 Coix seed
D06798 Powdered coix seed
D07049 Yokukansan extract
D07050 Yokukansankachimpihange extract
D03312 Peanut oil
D04664 Hydrous lanolin
D04662 Purified lanolin
D07051 Rikkunshito extract
D06914 Longan aril
D06799 Longgu
D06799 Powdered longgu
D06800 Japanese gentian
D06800 Powdered Japanese gentian
D06801 Alpinia offcinarum rhizome
D06802 Ryokeijutsukanto extract
D04674 Forsythia fruit
D06803 Nelumbo seed
D06804 Rosin
D06805 Scopolia rhizome
D04062 Scopolia extract
D04062 Scopolia extract powder
------ Scopolia extract and ethyl aminobenzoate powder
------ Scopolia extract and carbon powder
------ Compound scopolia extract and diastase powder
D04709 Scopolia extract and tannic acid suppositories
D09754 Royal jelly

## Crude drugs (non-JPS)
D04417 Mallotus bark extract
D06892 Donkey glue
D06808 Epimedium herb extract
D09233 Processed mume
D10763 Quercus salicina leaf
D04712 Quercus salicina extract
D09220 Isodon herb
D09220 Powdered isodon herb
D09255 Sophora japoinca flower
D10764 Allium chinense bulb
D09139 Myrobalan fruit
D09212 German chamomile flower
D06896 Trichosanthes seed
D06897 Citrus peel
D09140 Lonicera flower
D09221 Lycium leaf
D06711 Powdered schizonepeta spike
D10232 Cinnamon twig
D09127 Scrophularia root
D06718 Powdered red ginseng
D09297 Ligusticum sinese rhizome
D06721 Powdered oriental bezoar
D10765 Panax notoginseng root
D10765 Powdered panax notoginseng root
D06732 Powdered oornus fruit
D09296 Sophora subprostrata root
D06736 Powdered rehmannia root
D09138 Aster root
D09447 Perilla fruit
D07154 Persimmon calyx
D09144 Adenophora root
D06744 Ginger extract
D06902 Wheat
D10783 Zanthoxylum peel
D11949 Ligustrum fruit
D09145 Earthworm
D10233 Gentiana macrophylla root
D10234 Agarwood
D10234 Powdered agarwood
D10235 Immature citrus unshiu peel
D09151 Acorus gramineus rhizome
D06906 Cicada slough
D09549 Senna pods
D09549 Powdered senna pods
D10236 Melia fruit
D10767 Alpinia katumadai seed
D09184 Areca pericarp
D09226 Aralia elata root bark
D06907 Bamboo culm
D10768 Bamboo leaf
D10784 Bamboo sap
D06903 Green tea leaf
D06762 Uncaria hook extract
D06764 Powdered citrus unshiu peel
D06908 Arisaema tuber
D10237 Common rush
D09550 Angelica pubescens root
D04388 Powdered bitter orange peel
D09520 Soft shell turtle carapace
D09228 Nandina fruit
D09244 Powdered nutmeg
D06774 Powdered fritillaria bulb
D10238 Coix fruit with involucre
D11950 Hampi
D09246 Water chestnut
D09176 Stiff silkworm
D06785 Powdered sinomenium stem and rhizome
D10239 Hop strobile
D06791 Powdered ephedra herb
D09191 Shrub chaste tree fruit
D10769 Melilot
D04668 Melilot extract
D09192 Chaenomeles fruit
D09185 Myrica rubra bark
D09185 Powdered myrica rubra bark
D10785 Dried egg yoak powder
D10786 Plum bark
D04674 Powdered forsythia fruit
D11951 Antler velvet
D10240 Aralia root
D09548 Osmorhiza rhizome
D10241 Boschniakia herb

## Other entries
ccording to the Japanese Pharmacopoeia 18th Edition

Name of this hierarchy: Drugs Listed in the Japanese Pharmacopoeia
KEGG BRITE hierarchy br08311
